Caption: GO and KEGG pathway enrichment analysis and PPI network of DEERGs. (A) Functional annotation of DEERGs by GO enrichment analysis. (B) Functional annotation of DEERGs by KEGG pathway enrichment analysis. (C) PPI network analysis of 157 DEERGs.
Paper: Identification of EMT-Related Gene Signatures to Predict the Prognosis of Patients With Endometrial Cancer. Luya Cai, et al. Front Genet. 2020;11:582274. PMC7738567, F3
Pathway figure: GO and KEGG pathway enrichment analysis and PPI network of DEERGs
